iCHOv1_DG44: TCA cycle
Organism: Cricetulus griseus
1 reaction and 1 gene.
The model file names no subsystems; reactions are grouped by the subsystem or pathway that their identifiers have in BiGG, VMH, KEGG or MetaCyc, so a group may be only a fragment of its pathway.

1. Pyruvate carboxylase, EC 6.4.1.1
   ATP + Bicarbonate + Pyruvate => ADP + H+ + Oxaloacetate + Phosphate  (cytosol)
   Genes: Pc